EC 7.4.2.8: protein-secreting ATPase (BRENDA) (part 2 of 6)

Protein in Pseudomonas aeruginosa: type II protein secretion sytem [Martinez 1998, Hueck 1998]; studied in [Lu 1997, Arifuzzaman 2018]; type III secretion system [Galan 1999]; genes pilB, pilT and pilU [Chiang 2008]; A0A7L5EWH5 (gene pscN) [Dash 2015]; A0A0H2Z9F1, O30538 [Halder 2018]
Natural substrates and products in Pseudomonas aeruginosa: ATP + H2O -> ADP + phosphate [Galan 1999, Chiang 2008, Dash 2015, Halder 2018]; ATP + H2O -> ADP + phosphate (secretion of elastase, exotoxin A, phospholipase C, and other proteins) [Hueck 1998]; ATP + H2O -> ADP + phosphate (secreted proteins, their biochemical activity and interaction with host or other proteins, overview) [Hueck 1998]; ATP + H2O -> ADP + phosphate (type II secretion is the primary pathway for the secretion of extracellular degradative enzymes by gram-negative bacteria) [Hueck 1998]; PilB and PilT are bipolar proteins belonging to the secretion NTPase superfamily, and power pilus extension and retraction, respectively, while the unipolar PilT paralogue PilU supports pilus retraction in an unknown manner. In all three proteins, the third acidic residue in the Asp Box and the second His of the His Box are crucial for function, mutation of these residues causes loss of PilT ATPase activity in vitro [Chiang 2008]; ATP + H2O + cellular protein[side 1] -> ADP + phosphate + cellular protein[side 2] [Arifuzzaman 2018, Halder 2018]
Substrates and products in Pseudomonas aeruginosa: ATP + H2O -> ADP + phosphate (type II enzyme: exports the largest number of proteins from this organism, including lipase, phospholipase C, alkaline phosphatase, exotoxin A, elastase and LasA. At least two different secretins are able to function in type II secretion: XcpQ and XqhA) [Martinez 1998]; ATP + H2O -> ADP + phosphate [Lu 1997]; ATP + H2O -> ADP + phosphate (type III secretion system delivers bacterial effector proteins into host cells that then modulates host cellular functions) [Galan 1999]; ATP + H2O -> ADP + phosphate (a signature of the sec-dependent protein transport, by the type II and the type IV secretion, is the presence of a short, about 30 amino acids, mainly hydrophobic amino-terminal signal sequence in the exported protein. The signal sequence aids protein export and is cleaved off by a periplasmic signal peptidase when the exported protein reaches the periplasm) [Hueck 1998]; ATP + H2O -> ADP + phosphate (the enzyme shows requirement for three invariant acidic residues in the Walker Asp Box motif, and for two invariant His residues in the His Box motif, structure-function analysis and modelling, overview. The Walker A motif is involved in ATP binding, while the Walker B motif is involved in the hydrolysis of ATP) [Chiang 2008]; ATP + H2O -> ADP + phosphate (ATP binding structure with enzyme PscN, docking study) [Halder 2018]; phosphate detection by malachite green assay [Halder 2018]
Metals and ions in Pseudomonas aeruginosa: Mg2+ (required) [Chiang 2008, Dash 2015, Halder 2018]
Inhibitors (-) in Pseudomonas aeruginosa: N'-[(E)-(2,4-dihydroxyphenyl)methylidene]-4-nitrobenzohydrazide (a type III secretion system inhibitor) [Dash 2015]; N'-[(E)-(3,5-dibromo-2-hydroxyphenyl)methylidene]pyridine-3-carbohydrazide (a type III secretion system inhibitor) [Dash 2015]; ZINC04325133 (one of the most potent inhibitors) [Arifuzzaman 2018]; ZINC04709356 [Arifuzzaman 2018]; ZINC19880251 [Arifuzzaman 2018]; PscL (PscL downregulates the enzyme activity up to 80% when mixed with the enzyme PscN in a 1:2 ratio (PscN:PscL); UniProt ID A0A0H2Z9T1, PscL interacts with PscN and inhibits its ATPase activity. PscL inhibits PscN ATPase activity up to 80% when mixed with PscN in 1:2 ratio (PscN:PscL). PscN-PscL structure modelling, overview) [Halder 2018]
KM in Pseudomonas aeruginosa: 0.93 mM for ATP (pH 7.8, 37°C) [Halder 2018]; 0.93 mM for ATP (at pH 7.8 and 37°C) [Halder 2018]
Specific activity in Pseudomonas aeruginosa: 0.00108 µmol/min/mg (recombinant PilT mutant H229A) [Chiang 2008]; 0.00275 µmol/min/mg (recombinant PilT mutant E163Q) [Chiang 2008]; 0.005 µmol/min/mg (recombinant wild-type PilU) [Chiang 2008]; 0.0074 µmol/min/mg (recombinant wild-type PilT) [Chiang 2008]; 0.0108 µmol/min/mg (recombinant wild-type PilB) [Chiang 2008]
Function in Pseudomonas aeruginosa: evolution (phylogenetic analysis and tree of T3SS ATPases, overview) [Dash 2015]; metabolism (the enzyme is an ATPase enzyme involved in the type III secretion system, T3SS) [Dash 2015]; molecular docking studies and protein-protein interaction network of pscN ATPase, overview [Dash 2015]; PscN possesses G-X-X-P and G-X-P sequence motifs (X-any amino acid) in its primary sequences which are frequently found in the peptide channels and putative membrane ion channels. These motifs can be attributed to the N-terminal flexibility of the protein [Halder 2018]; physiological function (functional analysis of type three secretion system ATPase PscN and its regulator PscL from Pseudomonas aeruginosa, PscL inhibits PscN ATPase activity up to 80% when mixed with PscN in 1:2 ratio (PscN:PscL)) [Halder 2018]
Variants in Pseudomonas aeruginosa: D160N (mutation in the Walker A motif of PilT, and in PilU) [Chiang 2008]; D355N (mutation of PilB) [Chiang 2008]; E159Q (mutation in the Walker A motif of PilT, and in PilU) [Chiang 2008]; E163Q (mutation in the Walker A motif of PilT, and in PilU) [Chiang 2008]; E204 (mutation in the Walker B motif of PilT, and in PilU, inactive PilT mutant) [Chiang 2008]; E354Q (mutation of PilB) [Chiang 2008]; E358Q (mutation of PilB) [Chiang 2008]; E396Q (mutation of PilB) [Chiang 2008]; G135S (mutation in the Asp Box of PilT, and in PilU, inactive PilT mutant) [Chiang 2008]; G331S (mutation of PilB) [Chiang 2008]; H222A (mutation in the His Box of PilT, and in PilU) [Chiang 2008]; H229A (mutation in the His Box of PilT, and in PilU) [Chiang 2008]; H414A (mutation of PilB) [Chiang 2008]; H421A (mutation of PilB) [Chiang 2008]; a constructed YFP-PilB construct does not complement a pilB mutant, mutation of conserved Walker A or Walker B residues in any of PilB, PilT and PilU ATPases abrogates twitching motility, and for the Walker A mutant of PilT causes loss of polar localization, overview [Chiang 2008]; crosslinking of the ATPase-regulator complex with 2% glutaraldehyde at 27°C for 5 min in 20 mM phosphate, pH 8.0, and 100 mM NaCl, PscN-PscL structure modelling, overview [Halder 2018]
Subunits in Pseudomonas aeruginosa: the general secretion pathway requires the participation of 12 proteins, of which XcpT, XcpU, XcpV, XcpW are homologues of PilA, the major subunit of type IV pili. PilA itself is necessary for optimal secretion of proteins demonstrating that the pathway of type IV pilus assembly and the operation of the apparatus of the general secretion pathway are overlapping processes [Lu 1997]; homohexamer (secretion NTPases of the type II secretion and type IV pili systems, including PilB, PilT and PilU, function as toroidal homohexamers and, in addition toWalker A and Walker B motifs, contain unique Asp Box and His Box motifs) [Chiang 2008]; x * 55520, calculated from amino acid sequence [Arifuzzaman 2018]; hexamer (PscN exists predominantly as oligomer) [Halder 2018]; homohexamer (6 * 48000, SDS-PAGE) [Halder 2018]; homohexamer (6 * 47900, calculated from amino acid sequence) [Halder 2018]; the PscN primary structure shows three different domains: N-terminal (residues 1-95), central ATPase (residues 96-370), and C-terminal domain (residues 370-440), PscN tertiary structure analysis, overview [Halder 2018]
Molecular weight in Pseudomonas aeruginosa: length of proteins in amino acids [Hueck 1998]
pH optimum in Pseudomonas aeruginosa: 7.5 (assay at) [Chiang 2008]; 7.8 (assay at) [Halder 2018]
Temperature optimum in Pseudomonas aeruginosa: 24 °C (assay at) [Chiang 2008]; 37 °C (assay at) [Halder 2018]
Thermal stability in Pseudomonas aeruginosa: 56.6 °C (melting temperature) [Halder 2018]
Cloning in Pseudomonas aeruginosa: genes pilB, pilT and pilU from strain PAK, expression of wild-type and mutant enzymes in Escherichia coli strain Bl21(DE3). Expression of YFP-PilT, YFP-PilB, and YFP-PilU fusion enzymes, which retain their characteristic pattern of polar localization, with the exception of the Walker A mutant of YFP-PilT [Chiang 2008]; gene pscN, phylogenetic analysis and tree [Dash 2015]; expressed in Escherichia coli BL21(DE3) cells [Halder 2018]; gene pscN, recombinant expression of His-tagged enzyme PscN in Escherichia coli strain BL21(DE3), coexpression with untagged regulator protein PscL as insoluble complex [Halder 2018]
Purification in Pseudomonas aeruginosa: Ni-NTA column chromatography and Superdex 200 gel filtration [Halder 2018]; refolded recombinant His-tagged enzyme PscN by nickel affinity chromatography, and untagged regulator PscL by dialysis and gel filtration [Halder 2018]
Renaturation in Pseudomonas aeruginosa: insoluble PcsN-PcsL aggregate from pellet by treatment with unfolding buffer containing 20 mM Tris-HCl, pH 8.0, 150 mM NaCl, and 6 M guanidine hydrochloride for 30 min. For proper refolding, five times in volume refolding buffer, containing 20 mM Tris-HCl, pH 8.0, 150 mM NaCl, and 10% glycerol, is added and left for overnight at 4°C on a stirrer rotor. Insoluble protein aggregates are removed by centrifugation and the supernatant containing soluble proteins is subjected to dialysis in dialysis buffer containing 20 mM Tris-HCl, pH 8.0, 150 mM NaCl, and 10% glycerol, to remove guanidine hydrochloride [Halder 2018]
Names used in Pseudomonas aeruginosa: PilB and PilT are bipolar proteins belonging to the secretion NTPase superfamily [Chiang 2008]; PilB [Chiang 2008]; PilT [Chiang 2008]; pscN ATPase [Dash 2015]; T3SS ATPase [Dash 2015, Halder 2018]; type III secretion system ATPase [Dash 2015]; GspER [Arifuzzaman 2018]; type II secretion system protein E [Arifuzzaman 2018]; type II secretion system traffic ATPase [Arifuzzaman 2018]; PscN [Halder 2018]; type three secretion system ATPase [Halder 2018]

Protein in Xanthomonas campestris: type II secretion apparatus; pv. campestris [Lee 2000]; type III secretion system; pv. vesicatoria [Galan 1999]; pv. vesicatoria [Mudgett 2000, Lorenz 2012]; type II secretion apparatus [Hueck 1998]; studied in [Chen 2005, Shiue 2007]; pathovar campestris, strain 8004, gene xpsE [Clausen 2009]; pathovar vesicatoria, a plant pathogen [Lorenz 2009]; xpsE (P31742) (pv. campestris, gene xpsE) [Chen 2013b]
Natural substrates and products in Xanthomonas campestris: ATP + H2O -> ADP + phosphate [Galan 1999, Lorenz 2012, Chen 2013b]; ATP + H2O -> ADP + phosphate (secretion of AvrBs2 to pepper plants) [Mudgett 2000]; ATP + H2O -> ADP + phosphate (secretion of polygalacturonase) [Hueck 1998]; ATP + H2O -> ADP + phosphate (type II secretion is the primary pathway for the secretion of extracellular degradative enzymes by gram-negative bacteria) [Hueck 1998]; ATP + H2O => ADP + phosphate [Shiue 2007]; ATP + H2O -> ADP + phosphate (XpsE is the key component of the multi-protein complex of the type II secretion system T2SS, comprising 12 protein components, regulation occurs via Clp, a homologue of the cyclic AMP-receptor protein, by directly binding to the xpsE promoter region, overview) [Clausen 2009]; ATP + H2O -> ADP + phosphate (The membrane-spanning type III secretion, T3S, system injects effector proteins into the cytosol of eukaryotic host cells, the T3S apparatus is associated with an ATPase that presumably provides the energy for the secretion process. HrcN is crucial for effector protein translocation and is essential for T3S and bacterial pathogenicity) [Lorenz 2009]; stability of HrcN depends on the conserved HrcL protein, which interacts with HrcN in vitro and in vivo, overexpression of HrcL affects bacterial pathogenicity. HrcN also interacts with the T3S substrate specificity switch protein HpaC and the global T3S chaperone HpaB, which promotes secretion of multiple effector proteins, protein-protein interaction studies, overview [Lorenz 2009]; enzyme ATPase HrcN interacts with its regulator HrcL and substrate acceptor site HrcQ [Lorenz 2012]
Substrates and products in Xanthomonas campestris: ATP + H2O -> ADP + phosphate [Lee 2000]; ATP + H2O -> ADP + phosphate (type III secretion system delivers bacterial effector proteins into host cells that then modulates host cellular functions) [Galan 1999]; ATP + H2O -> ADP + phosphate (a signature of the sec-dependent protein transport, by the type II and the type IV secretion, is the presence of a short, about 30 amino acids, mainly hydrophobic amino-terminal signal sequence in the exported protein. The signal sequence aids protein export and is cleaved off by a periplasmic signal peptidase when the exported protein reaches the periplasm) [Hueck 1998]; ATP + H2O -> ADP + phosphate (XpsE possesses a nucleotide-binding Walker A motif involved in ATP binding) [Clausen 2009]; ATP + H2O -> ADP + phosphate (HrcN hydrolyzes ATP in vitro) [Lorenz 2009]; HrcN dissociates a complex between HpaB and the effector protein XopF1 in an ATP-dependent manner. The effector release depends on a conserved glycine residue in the HrcN phosphate-binding loop, which is crucial for enzymatic activity and protein function during membrane-spanning type III secretion, T3S [Lorenz 2009]
Metals and ions in Xanthomonas campestris: Mg2+ (required) [Chen 2013b]
Activators (+) in Xanthomonas campestris: the cytoplasmic ATPase activity, when copurified with the cytoplasmic domain of an interactive ATPase partner, is stimulated by an acidic phospholipid [Chen 2013b]
KM in Xanthomonas campestris: 0.0726 mM for ATP (XpsE mutant R286A) [Shiue 2007]; 0.0891 mM for ATP (XpsE wild-type, full-lenght) [Shiue 2007]; 0.1021 mM for ATP (XpsE, N-domain removed) [Shiue 2007]; 0.1061 mM for ATP (XpsE wild-type + MBP-tagged XpsL, residues 1-215) [Shiue 2007]; 0.1198 mM for ATP (XpsE mutant R286A, N-domain removed) [Shiue 2007]
kcat in Xanthomonas campestris: 0.00062 s-1 for ATP (XpsE wild-type, full-lenght) [Shiue 2007]; 0.00275 s-1 for ATP (XpsE mutant R286A) [Shiue 2007]; 0.00305 s-1 for ATP (XpsE, N-domain removed) [Shiue 2007]; 0.0036 s-1 for ATP (XpsE mutant R286A, N-domain removed) [Shiue 2007]; 0.005 s-1 for ATP (XpsE mutant R286A + MBP-tagged XpsL, residues 1-215) [Shiue 2007]; 0.00505 s-1 for ATP (XpsE wild-type + MBP-tagged XpsL, residues 1-215) [Shiue 2007]; 0.00525 s-1 for ATP (XpsE, N-domain removed + MBP-tagged XpsL, residues 1-215) [Shiue 2007]; 0.00558 s-1 for ATP (XpsE mutant R286A, N-domain removed + MBP-tagged XpsL, residues 1-215) [Shiue 2007]
Function in Xanthomonas campestris: metabolism (pathogenicity of many Gram-negative bacteria depends on a type III secretion (T3S) system which translocates bacterial effector proteins into eukaryotic cells. The membrane-spanning secretion apparatus is associated with a cytoplasmic ATPase complex and a predicted cytoplasmic (C) ring structure which is proposed to provide a substrate docking platform for secreted proteins. The putative C ring component HrcQ from the plant pathogenic bacterium Xanthomonas campestris pv. vesicatoria is essential for bacterial pathogenicity and type III secretion system, overview. The general substrate acceptor site of the T3S system, HrcQ, localizes to the cytoplasm and associates with the bacterial membranes under type III secretion system-permissive conditions binding to the cytoplasmic T3S-ATPase HrcN, its predicted regulator HrcL and the cytoplasmic domains of the inner membrane proteins HrcV and HrcU. HpaB presumably targets effector proteins to the ATPase HrcN of the T3S system which can dissociate HpaB-effector protein complexes and thus might facilitate the entry of effector proteins into the inner channel of the T3S system) [Lorenz 2012]; physiological function (HrcQ interacts with conserved components of the type-III secretion system at the inner membrane including the inner membrane proteins HrcV and HrcU, the ATPase HrcN and its predicted regulator HrcL) [Lorenz 2012]; metabolism (Gram-negative bacteria use the type II secretion (T2S) system to secrete exoproteins for attacking animal or plant cells or to obtain nutrients from the environment. The system is unique in helping folded proteins traverse the outer membrane. The secretion machine comprises multiple proteins spanning the cell envelope and a cytoplasmic ATPase. Activity of the ATPase, when copurified with the cytoplasmic domain of an interactive ATPase partner, is stimulated by an acidic phospholipid, suggesting the membrane-associated ATPase is actively engaged in secretion) [Chen 2013b]; physiological function (the enzyme ATPase foci colocalizes with the secretion channel. The ATPase may be transiently associated with the T2S machine by alternating between a cytoplasmic and a machine-associated state in a secretion-dependent manner, terminating the ATPase activity when secretion is completed. Function-related dynamic assembly may be the essence of the T2S machine, overview. The T2S ATPase acts as a transiently associated part of the secretion machine) [Chen 2013b]
Localisation in Xanthomonas campestris: outer membrane (association of the cytoplasmic membrane protein XpsN with the outer membrane protein XpsD) [Lee 2000]; membrane (stability of HrcN in depends on the conserved HrcL protein, which interacts with HrcN in vitro and in vivo, both HrcN and HrcL bind to the inner membrane protein HrcU and specifically localize to the bacterial membranes under T3S-permissive conditions, overview) [Lorenz 2009]; cytoplasm (the enzyme binds to the membrane-located type III secretion system complex) [Lorenz 2012]; cytoplasm (the T2S ATPase cycles between a cytoplasmic and a membrane-associated state in a secretion-related manner) [Chen 2013b]; membrane (the T2S ATPase cycles between a cytoplasmic and a membrane-associated state in a secretion-related manner, T2S ATPase may directly associate with the membrane) [Chen 2013b]
Variants in Xanthomonas campestris: R286A (XpsE mutant hydrolysis ATP at a rate five times that of the wild-type XpsE, but is non-functional in protein secretion via T2SS) [Shiue 2007]; overexpression of the clp gene in Xcc wild-type strain 8004 enhances the production of XpsE as well as endoglucanase and extracellular polysaccharide. Deactivation of the clp gene by Tn5 transposon insertion at the coding sequence of the clp gene, resulting in mutant XC472, reduces XpsE expression levels, overview [Clausen 2009]; G175C (catalytically inactive mutant) [Lorenz 2009]; construction of a hrcN deletion mutant [Lorenz 2009]; GST fusions of the cytoplasmic T3S ATPase HrcN and its predicted regulator HrcL are immobilized on glutathione sepharose and incubated with a bacterial lysate containing HrcQ-c-Myc, binding and interaction analysis, overview [Lorenz 2012]; fluorescent-tagged ATPase expressed in secretion-proficient cells is mainly diffused in cytoplasm. Focal spots at the cell periphery are detectable only in a few cells. The discrete foci are augmented in abundance and intensity when the secretion channel is depleted and the exoprotein overproduced, overview. The foci abundance is inversely related to secretion efficiency of the secretion channel. Restored function of the secretion channel paralleles reduced ATPase foci abundance [Chen 2013b]
Subunits in Xanthomonas campestris: association of the cytoplasmic membrane protein XpsN, MW 36000 Da determined by SDS-PAGE, with the outer membrane protein XpsD in the type II protein secretion apparatus [Lee 2000]; XpsE possesses a nucleotide-binding Walker A motif [Clausen 2009]
Molecular weight in Xanthomonas campestris: length of proteins in amino acids [Hueck 1998]
Temperature optimum in Xanthomonas campestris: 28 °C (ATPase assay) [Shiue 2007]; 37 °C (assay at) [Lorenz 2009]
Stability in Xanthomonas campestris: stability of HrcN depends on the conserved HrcL protein, which interacts with HrcN in vitro and in vivo [Lorenz 2009]
Crystal structure in Xanthomonas campestris: 21 kDa N-terminal domain of enzyme in two conformational states [Chen 2005]
Cloning in Xanthomonas campestris: using a pET29a based plasmid and pET15b for overexpressing of the protein in Escherichia coli BL21DE3 pLysS cells [Shiue 2007]; gene xpsE, xpsE gene regulation and promoter activity analysis, overview [Clausen 2009]; gene hrcN, cloned from strain 85-10, co-expression with c-Myc-tagged hrcL in Escherichia coli strain BL21(DE3), expression of Strep-tagged HrcN and Strep-tagged HrcN mutant G175C [Lorenz 2009]; expression of C-terminally c-Myc-tagged ATPase HrcN under control of the lac promoter into Xanthomonas campestris strains 85-10DhrcQ and 85*DhrcQ, co-expression with GST-HrcQ and C-terminally c-Myc-tagged HrcL in Escherichia coli [Lorenz 2012]; gene xpsE, recombinant expression of C-terminally ECFP-tagged enzyme in the xpsE-null strain XC1723 complementing the strain and restoring the secretion activity [Chen 2013b]
Purification in Xanthomonas campestris: XpsE-Strep and its variants are purified from the Strep-Tactin Sepharose column, the XpsE with His6-tag is purified by eluting from nickel nitrilotriacetate resin [Shiue 2007]; recombinant Strep-tagged wild-type and mutant enzymes by streptavidin affinity chromatography [Lorenz 2009]
Names used in Xanthomonas campestris: YpsE [Chen 2005]; T2SS ATPase [Shiue 2007]; type II secretion system ATPase [Shiue 2007]; XpsE [Shiue 2007, Clausen 2009, Chen 2013b]; XpsE belongs to a secretion NTPase superfamily [Clausen 2009]; HrcN [Lorenz 2009, Lorenz 2012]; type III secretion ATPase [Lorenz 2009]; T3S-ATPase [Lorenz 2012]; T2S ATPase [Chen 2013b]; type II secretion ATPase [Chen 2013b]

Protein in Shigella flexneri: type III secretion system [Schuch 1999, Hueck 1998]; studied in [Baker 1997, Case 2018b, Burgess 2016b, Makino 2016]; spa47 (Q6XVW8) [Case 2018a]; sctN (P0A1C1), spa47 (Q6XVW8) (sctN (P0A1C1): serotype 2a) [Burgess 2016a]
Natural substrates and products in Shigella flexneri: ATP + H2O -> ADP + phosphate (invasion of epithelial cells by Shigella flexneri is mediated by a set of translocated bacterial invasins, the Ipa proteins, and its dedicated type III secretion system, Mxi-Spa) [Schuch 1999]; ATP + H2O -> ADP + phosphate (pathogenic bacteria use protein secretion system type II and type IV to deliver microbial avirulence proteins and transfer DNA-protein complexes directly into plant cells) [Baker 1997]; ATP + H2O -> ADP + phosphate (secreted proteins, their biochemical activity and interaction with host or other proteins, overview) [Hueck 1998]; ATP + H2O -> ADP + phosphate (pathogens use the type III system as a key virulence mechanism) [Hueck 1998]; ATP + H2O -> ADP + phosphate [Case 2018a, Burgess 2016a]; ATP + H2O + cellular protein[side 1] -> ADP + phosphate + cellular protein[side 2] [Case 2018a, Case 2018b, Burgess 2016a, Burgess 2016b, Makino 2016]
Substrates and products in Shigella flexneri: ATP + H2O -> ADP + phosphate [Schuch 1999, Baker 1997]; radioactive 32P ATP substrate is hydrolyzed by the enzyme, producing either ADP and 32P (inorganic phosphate) or alpha-32P ADP and inorganic phosphate from gamma-32P ATP and alpha-32P ATP, respectively. Determination of enzyme kinetics of purified Spa47 using a direct alpha-32P ATPase assay. Though this method does not readily support real-time monitoring of product formation, it carries many inherent advantages including high signal-to-noise, capability with essentially any buffer conditions required to support enzyme stability, and no downstream coupling reactions required for product detection/quantitation, overview [Case 2018a]; MxiN interacts with and differentially regulates the activity of the enzyme in vivo [Case 2018b]
Metals and ions in Shigella flexneri: Mg2+ (required) [Case 2018a]; Mg2+ (10 mM MgCl2 used in assay conditions) [Case 2018b]; Mg2+ (10 mM used in assay conditions) [Burgess 2016b]
Inhibitors (-) in Shigella flexneri: EDTA [Case 2018a]
KM in Shigella flexneri: evaluation of a method for determination of enzyme kinetics of Spa47 using a direct alpha-32P ATPase assay, overview [Case 2018a]; 0.114 mM for ATP (at pH 7.9 and 25°C) [Case 2018b]
kcat in Shigella flexneri: 0.84 s-1 for ATP (at pH 7.9 and 25°C) [Case 2018b]; 1.18 s-1 for ATP (at pH 7.9 and 25°C) [Burgess 2016b]
kcat/KM in Shigella flexneri: 7.5 mM-1 s-1 for ATP (at pH 7.9 and 25°C) [Case 2018b]
Function in Shigella flexneri: physiological function (the Shigella protein Spa47 is an ATPase that supports protein secretion through its specialized type three secretion apparatus (T3SA), supporting infection of human host cells) [Case 2018a]; malfunction (complementing a spa47 null Shigella flexneri strain with the inactive Spa47K165A mutant results in the same lack of invasiveness seen for the null strain. The hemolysis results presented suggest that Shigella strains lacking the gene for Spa47 or strains complemented with ATPase inactive Spa47 mutants are not able to properly insert the translocon into the host membrane. This seems to be a direct result of an inability of the mutant strains to secrete IpaB and IpaC and properly deliver them to the host cell membrane. Phenotype, overview) [Burgess 2016a]; metabolism (Shigella rely entirely on the actions of a complex T3SS to inject effector proteins into the cytoplasm of host cells, initiating cellular invasion of the colonic epithelium and onset of infection. The Shigella T3SS consists of about 54 genes that reside on a 220-kb virulence plasmid. The entry region of the virulence plasmid contains the mxi, spa, and ipa operons that code for the type III secretion apparatus (T3SA) itself. T3SS ATPases have been identified in several T3SSs) [Burgess 2016a]; in oligomeric Spa47, ATP hydrolysis may be supported by specific side chain contributions from adjacent protomers within the complex, structure analysis and modelling of an activated oligomeric Spa47, overview. ATPase inactive full-length Spa47 point mutants show, that Spa47 oligomerization and ATP hydrolysis are needed for complete T3SS apparatus formation, a proper translocator secretion profile, and Shigella virulence. Regulation of Spa47 oligomerization in vivo. Key catalytic residues are spatially conserved in Spa47. Generation of an activated hexameric Spa47 model. The predicted active site residues are Lys165 and Glu188, as well as Arg350 [Burgess 2016a]; physiological function (Shigella virulence is entirely reliant on ATPase active Spa47 and its activity is driven by oligomerization. Type III secretion system ATPase activation and Shigella virulence regulation mechanism by enzyme Spa47, mutational analysis, overview. ATPase inactive full-length Spa47 point mutants show, that Spa47 oligomerization and ATP hydrolysis are needed for complete T3SS apparatus formation, a proper translocator secretion profile, and Shigella virulence, structure-function analysis. Active Spa47 is required for proper T3SS translocon formation and Shigella flexneri host cell invasion. ATPase activity is an essential factor in Shigella virulence. Shigella T3SS translocator secretion requires T3SS ATPase activity) [Burgess 2016a]
Function in Shigella flexneri: physiological function (the enzyme is necessary for cellular invasion . The enzyme provides the energy for the type three secretion apparatus which penetrates the host cell membrane and provides a unidirectional conduit for injection of effectors into host cells) [Burgess 2016b]; physiological function (enzyme form vT3SS is involved in virulence) [Makino 2016]
Localisation in Shigella flexneri: outer membrane (the lipidated protein MxiM, required in type III secretion, is anchored to the inner leaflet of the outer membrane) [Schuch 1999]; membrane [Burgess 2016a, Burgess 2016b]
Post-translational modification in Shigella flexneri: lipoprotein (the lipidated protein MxiM, required in type III secretion, is anchored to the inner leaflet of the outer membrane) [Schuch 1999]
Variants in Shigella flexneri: E188A (inactive) [Burgess 2016a]; E188A (site-directed mutagenesis, ATPase-inactive active site mutant, the mutation has little effect on the global structure of the protein) [Burgess 2016a]; K165A (inactive) [Burgess 2016a, Burgess 2016b]; K165A (site-directed mutagenesis, ATPase-inactive active site mutant, the mutation has little effect on the global structure of the protein) [Burgess 2016a]; N-terminal domain truncation results in strictly monomeric enzyme that is unable to hydrolyze ATP, despite maintaining the canonical ATPase core structure and active site residues [Burgess 2016a]; although N-terminal domain truncation is necessary for crystal formation, it results in strictly monomeric Spa47 that is unable to hydrolyze ATP, despite maintaining the canonical ATPase core structure and active site residues. ATPase inactive full-length Spa47 point mutants show, that Spa47 oligomerization and ATP hydrolysis are needed for complete T3SS apparatus formation, a proper translocator secretion profile, and Shigella virulence. Generation of an activated hexameric Spa47 model. Construction and expression of diverse ATPase-inactive Spa47 mutants in Shigella, phenotypes, overview. The truncated mutant Spa47DELTA1-79 is ATPase-inactive [Burgess 2016a]; R350A (inactive) [Burgess 2016a]; R350A (site-directed mutagenesis, ATPase-inactive active site mutant, the mutation has little effect on the global structure of the protein) [Burgess 2016a]
Subunits in Shigella flexneri: the lipidated protein MxiM is required in type III secretion [Schuch 1999]; trimer (3 * 48000, SDS-PAGE) [Case 2018b]; hexamer (structure overview) [Burgess 2016a]; hexamer (6 * 38900, calculated from amino acid sequence) [Burgess 2016a]; analysis of Spa47 oligomeric distribution [Burgess 2016a]; x * 50000, SDS-PAGE [Burgess 2016b]; hexamer [Makino 2016]
Molecular weight in Shigella flexneri: length of proteins in amino acids [Hueck 1998]
pH optimum in Shigella flexneri: 7.9 (assay at) [Case 2018a]
Crystal structure in Shigella flexneri: Shigella T3SS ATPase Spa47 mutant Spa47DELTA1-79, crystal structure analysis. Crystallization of purified enzyme mutants K165A, E188A, and R350A, X-ray diffraction structure determination and analysis at 1.8-2.7 A resolution [Burgess 2016a]; vapor diffusion method, using 0.1 M Tris, pH 8.5, 0.2 M ammonium acetate, 0.2 M lithium sulfate, 20-26% (w/v) PEG 4000, and 4.5-9.5% (v/v) (+/-)-2-methyl-2,4-pentanediol [Burgess 2016a]
Cloning in Shigella flexneri: expressed in Escherichia coli Tuner (DE3) cells [Case 2018b, Burgess 2016b]; expressed in Escherichia coli Tuner(DE3) cells [Burgess 2016a]; gene spa47, sequence comparisons [Burgess 2016a]
Purification in Shigella flexneri: chitin resin column chromatography, Q Sepharose column chromatography, and Superdex 200 gel filtration [Case 2018b]; Q Sepharose column chromatography and Superdex 200 gel filtration [Burgess 2016a]; chitin column chromatography, Q-Sepharose column chromatography, and Superdex 16/600 gel filtration [Burgess 2016b]
Names used in Shigella flexneri: ATPase [Case 2018a, Burgess 2016a]; Spa47 [Case 2018a, Case 2018b, Burgess 2016a, Burgess 2016b]; type three secretion system ATPase [Case 2018a, Case 2018b, Burgess 2016b]; T3SS ATPase [Case 2018b, Burgess 2016a, Burgess 2016b]; type III secretion system ATPase [Burgess 2016a]; vT3SS [Makino 2016]

References:
[Martinez 1998] Martinez, A.; Ostrovsky, P.; Nunn, D.N. Identification of an additional member of the secretin superfamily of proteins in Pseudomonas aeruginosa that is able to function in type II protein secretion (1998), Mol. Microbiol., 28, 1235-1246.
[Lu 1997] Lu, H.M.; Motley, S.T.; Lory, S. Interactions of the components of the general secretion pathway: role of Pseudomonas aeruginosa type IV pilin subunits in complex formation and extracellular protein secretion (1997), Mol. Microbiol., 25, 247-259.
[Schuch 1999] Schuch, R.; Naurelli, A.T. The Mxi-Spa type III secretory pathway of Shigella flexneri requires an outer membrane lipoprotein, MxiM, for invasion translocation (1999), Infect. Immun., 67, 1982-1991.
[Lee 2000] Lee, H.M.; Wang, K.C.; Liu, Y.L.; Yew, H.Y.; Chen, L.Y.; Leu, W.M.; Chen, D.C.; Hu, N.T. Association of the cytoplasmic membrane protein XpsN with the outer membrane protein XpsD in the type II protein secretion apparatus of Xanthomonas campestris pv. campestris (2000), J. Bacteriol., 182, 1549-1557.
[Galan 1999] Galan, J.E.; Collmer, A. Type III secretion machines: bacterial devices for protein delivery into host cells (1999), Science, 284, 1322-1328.
[Mudgett 2000] Mudgett, M.B.; Chesnokova, O.; Dahlbeck, D.; Clark, E.T.; Rossier, O.; Bonas, U.; Staskawicz, B.J. Molecular signals required for type III secretion and translocation of the Xanthomonas campestris AvrBs2 protein to pepper plants (2000), Proc. Natl. Acad. Sci. USA, 97, 13324-13329.
[Baker 1997] Baker, B.; Zambryski, P.; Staskawicz, B.; Dinesh-Kumar, S.P. Signaling in plant-microbe interactions (1997), Science, 276, 726-733.
[Hueck 1998] Hueck, C.J. Type III protein secretion system in bacterial pathogens of animals and plants (1998), Microbiol. Mol. Biol. Rev., 62, 379-433.
[Chen 2005] Chen, Y.; Shiue, S.; Huang, C.; Chang, J.; Chien, Y.; Hu, N.; Chan, N. Structure and function of the XpsE N-terminal domain, an essential component of the Xanthomonas campestris Type II secretion system (2005), J. Biol. Chem., 280, 42356-42363.
[Chiang 2008] Chiang, P.; Sampaleanu, L.M.; Ayers, M.; Pahuta, M.; Howell, P.L.; Burrows, L.L. Functional role of conserved residues in the characteristic secretion NTPase motifs of the Pseudomonas aeruginosa type IV pilus motor proteins PilB, PilT and PilU (2008), Microbiology, 154, 114-126.
[Shiue 2007] Shiue, S.; Chien, I.; Chan, N.; Leu, W.; Hu, N. Mutation of a key residue in the type II secretion system ATPase uncouples ATP hydrolysis from protein translocation (2007), Mol. Microbiol., 65, 401-412.
[Clausen 2009] Clausen, M.; Koomey, M.; Maier, B. Dynamics of type IV pili is controlled by switching between multiple states (2009), Biophys. J., 96, 1169-1177.
[Lorenz 2009] Lorenz, C.; Buettner, D. Functional characterization of the type III secretion ATPase HrcN from the plant pathogen Xanthomonas campestris pv. vesicatoria (2009), J. Bacteriol., 191, 1414-1428.
[Dash 2015] Dash, R.; Hosen, S.M.; Sultana, T.; Junaid, M.; Majumder, M.; Ishat, I.A.; Uddin, M.M. Computational analysis and binding site identification of type III secretion system ATPase from Pseudomonas aeruginosa (2015), Interdiscip. Sci., 8, 403-411.
[Lorenz 2012] Lorenz, C.; Hausner, J.; Buettner, D. HrcQ provides a docking site for early and late type III secretion substrates from Xanthomonas (2012), PLoS ONE, 7, e51063.
[Chen 2013b] Chen, Y.L.; Hu, N.T. Function-related positioning of the type II secretion ATPase of Xanthomonas campestris pv. campestris (2013), PLoS ONE, 8, e59123.
[Case 2018a] Case, H.B.; Dickenson, N.E. Kinetic characterization of the Shigella type three secretion system ATPase Spa47 using alpha-32P ATP (2018), Bio Protoc., 8, e3074 .
[Case 2018b] Case, H.B.; Dickenson, N.E. MxiN differentially regulates monomeric and oligomeric species of the Shigella type three secretion system ATPase Spa47 (2018), Biochemistry, 57, 2266-2277 .
[Arifuzzaman 2018] Arifuzzaman, M.; Mitra, S.; Jahan, S.I.; Jakaria, M.; Abeda, T.; Absar, N.; Dash, R. A Computational workflow for the identification of the potent inhibitor of type II secretion system traffic ATPase of Pseudomonas aeruginosa (2018), Comput. Biol. Chem., 76, 191-201 .
[Burgess 2016a] Burgess, J.L.; Burgess, R.A.; Morales, Y.; Bouvang, J.M.; Johnson, S.J.; Dickenson, N.E. Structural and biochemical characterization of Spa47 provides mechanistic insight into type III secretion system ATPase activation and Shigella virulence regulation (2016), J. Biol. Chem., 291, 25837-25852 .
[Burgess 2016b] Burgess, J.L.; Jones, H.B.; Kumar, P.; Toth, R.T.; Middaugh, C.R.; Antony, E.; Dickenson, N.E. Spa47 is an oligomerization-activated type three secretion system (T3SS) ATPase from Shigella flexneri (2016), Protein Sci., 25, 1037-1048 .
[Halder 2018] Halder, P.K.; Roy, C.; Datta, S. Structural and functional characterization of type three secretion system ATPase PscN and its regulator PscL from Pseudomonas aeruginosa (2018), Proteins, 87, 276-288 .
[Makino 2016] Makino, F.; Shen, D.; Kajimura, N.; Kawamoto, A.; Pissaridou, P.; Oswin, H.; Pain, M.; Murillo, I.; Namba, K.; Blocker, A.J. The architecture of the cytoplasmic region of type III secretion systems (2016), Sci. Rep., 6, 33341 .